Pathway: protein lipoylation via endogenous pathway
Organism: Nitrosomonas eutropha (strain DSM 101675 / C91 / Nm57)

Class: Protein modification

Sub-pathway: protein N(6)-(lipoyl)lysine from octanoyl-[acyl-carrier-protein]
Step 1 of 2: Octanoyltransferase, gene lipB (Neut_0758), UniProt Q0AI04, EC 2.3.1.181
  octanoyl-[ACP] + L-lysyl-[protein] = N(6)-octanoyl-L-lysyl-[protein] + holo-[ACP] + H(+) [RHEA:17665]
  Location: Cytoplasm
  Evidence for the pathway: by sequence model
Step 2 of 2: Lipoyl synthase, gene lipA (Neut_0757), UniProt Q0AI05, EC 2.8.1.8
  [[Fe-S] cluster scaffold protein carrying a second [4Fe-4S](2+) cluster] + N(6)-octanoyl-L-lysyl-[protein] + 2 oxidized [2Fe-2S]-[ferredoxin] + 2 S-adenosyl-L-methionine + 4 H(+) = [[Fe-S] cluster scaffold protein] + N(6)-[(R)-dihydrolipoyl]-L-lysyl-[protein] + 4 Fe(3+) + 2 hydrogen sulfide + 2 5'-deoxyadenosine + 2 L-methionine + 2 reduced [2Fe-2S]-[ferredoxin] [RHEA:16585]
  Cofactors: [4Fe-4S] cluster
  Location: Cytoplasm
  Evidence for the pathway: by sequence model
